Poly-Gamma-glutamic acid promoted maize root development by affecting auxin signaling pathway and the abundance and diversity of rhizosphere microbial community
Poly-γ-glutamic acid promoted maize root development by affecting auxin signaling pathway and the abundance and diversity of rhizosphere microbial community. Haizhen Ma, et al. BMC Plant Biol. 2022;22:521. PMC9647955, F4

The effect of γ-PGA on the expression of genes related to the biosynthesis of auxins. The maize roots were treated with γ-PGA, and the expression of genes related to auxin biosynthesis in the roots after treatment for 0 h, 2 h, 6 h, 12 h, 24 h, 48 h, and 96 h. And the maize without treatment was used as the control. Expression levels of these genes were analyzed by real-time RT-PCR, fold changes in transcripts were calculated by 2-ΔΔCt method with ZmTub as an internal control. And the heatmaps of these genes were made using the value of log2 (γ-PGA/control) of the relative expression level
